# probable ATP-binding/permease fusion ABC transporter (PA5231); also called yhiH

Organism: Pseudomonas aeruginosa PAO1
Location: Cytoplasmic Membrane
General function: transport
Specific function: ATP binding, ATPase activity, ATPase activity, coupled to transmembrane movement of substances